MNXR105078: UDP-N-glycolylmuramoyl-L-alanyl-D-glutamyl-meso-2,6-diaminopimelate synthetase

Reaction: ATP + meso-2,6-diaminopimelate + UDP-N-glycolylmuramoyl-L-alanyl-D-glutamate = ADP + UDP-N-glycolylmuramoyl-L-alanyl-D-gamma-glutamyl-meso-2,6-diaminopimelate + phosphate
Not balanced or not checked.
Compounds:
- ATP (MNXM3; chebi:30616), C10H12N5O13P3, charge -4, SMILES NC1=NC=NC2=C1N=CN2[C@@H]1O[C@H](COP(=O)([O-])OP(=O)([O-])OP(=O)([O-])[O-])[C@@H](O)[C@H]1O
- meso-2,6-diaminopimelate (MNXM529; chebi:57791), C7H14N2O4, charge 0, SMILES [NH3+][C@H](CCC[C@H]([NH3+])C(=O)[O-])C(=O)[O-]
- UDP-N-glycolylmuramoyl-L-alanyl-D-glutamate (MNXM7869; biggM:ugmag)
- ADP (MNXM40333; chebi:456216), C10H12N5O10P2, charge -3, SMILES NC1=NC=NC2=C1N=CN2[C@@H]1O[C@H](COP(=O)([O-])OP(=O)([O-])[O-])[C@@H](O)[C@H]1O
- UDP-N-glycolylmuramoyl-L-alanyl-D-gamma-glutamyl-meso-2,6-diaminopimelate (MNXM7868; biggM:uggmd)
- phosphate (MNXM9; chebi:43474), HO4P, charge -2, SMILES [H]OP(=O)([O-])[O-]

The same reaction in each source database:
- BiGG UGAGDS: ADP C10H12N5O10P2 + H+ + Phosphate + UDP-N-glycolylmuramoyl-L-alanyl-D-gamma-glutamyl-meso-2,6-diaminopimelate = Meso-2,6-Diaminoheptanedioate + ATP C10H12N5O13P3 + UDP-N-glycolylmuramoyl-L-alanyl-D-glutamate
- ModelSEED rxn10774 (UDP-N-glycolylmuramoyl-L-alanyl-D-glutamyl-meso-2,6-diaminopimelate synthetase; UGAGDS): ATP + meso-2,6-Diaminopimelate + UDP-N-glycolylmuramoyl-L-alanyl-D-glutamate = ADP + Phosphate + H+ + UDP-N-glycolylmuramoyl-L-alanyl-D-gamma-glutamyl-meso-2,6-diaminopimelate
